m-xylene degradation (anaerobic) (MetaCyc pathway; reactions matched in BKMS-react)

1. m-xylene + fumarate = (3-methylbenzyl)succinic acid
   enzyme: benzylsuccinate synthase (EC 4.1.99.11); no enzyme assigned
   note: The formation of (3-methylbenzyl)succinate from meta-xylene and fumarate appears to be the initial reaction in anaerobic meta-xylene degradation. This type of fumarate addition reaction appears to be a novel way for activating methylbenzenes in the absence of molecular oxygen. as it has been demonstrated to be the initial reaction in anaerobic toluene degradation  |CITS: [9006019][8706665]|  and has been implicated as the initial step in meta-cresol |CITS: [10550470]| and para-cresol  |CITS: [11133971]| degradation.; natural substrates
   ids: MetaCyc RXN-942; BRENDA BS382232
2. (3-methylbenzyl)succinate + succinyl-CoA = (3-methylbenzyl)succinyl-CoA + succinate
   enzyme: no enzyme assigned
   note: natural substrates
   ids: MetaCyc RXN-943
3. (3-methylbenzyl)succinyl-CoA + oxidized electron carrier = (3-methylphenyl)itaconyl-CoA + reduced two electron carrier
   enzyme: no enzyme assigned
   note: natural substrates, generic
   ids: MetaCyc RXN-944
4. H2O + (3-methylphenyl)itaconyl-CoA + oxidized electron carrier + coenzyme A = 3-methylbenzoyl-CoA + reduced two electron carrier + succinyl-CoA
   enzyme: no enzyme assigned
   note: The reaction shown here is postulated to be comprised of three individual reactions (see the analogous reactions in the anaerobic toluene degradation pathway).  However, the intermediates of the these reactions have yet to be demonstrated.; natural substrates, generic
   ids: MetaCyc RXN-945
Gene names in square brackets are Swiss-Prot proteins with that EC number.